Polypeptide chain elongation in Thermotoga maritima (strain ATCC 43589 / DSM 3109 / JCM 10099 / NBRC 100826 / MSB8)

Class: Protein biosynthesis

Member: Elongation factor P, gene efp (TM_1763), UniProt Q9X284
  Location: Cytoplasm
  Function: Involved in peptide bond synthesis. Stimulates efficient translation and peptide-bond synthesis on native or reconstituted 70S ribosomes in vitro. Probably functions indirectly by altering the affinity of the ribosome for aminoacyl-tRNA, thus increasing their reactivity as acceptors for peptidyl transferase (By similarity).
